Pathway: L-proline biosynthesis
Organism: Haemophilus influenzae (strain PittEE)

Class: Amino-acid biosynthesis

Sub-pathway: L-glutamate 5-semialdehyde from L-glutamate
Step 1 of 2: Glutamate 5-kinase, gene proB (CGSHiEE_07510), UniProt A5UDH4, EC 2.7.2.11
  L-glutamate + ATP = L-glutamyl 5-phosphate + ADP [RHEA:14877]
  Location: Cytoplasm
  Function: Catalyzes the transfer of a phosphate group to glutamate to form L-glutamate 5-phosphate.
  Evidence for the pathway: by sequence model
Step 2 of 2: Gamma-glutamyl phosphate reductase, gene proA (CGSHiEE_03940), UniProt A5UBQ2, EC 1.2.1.41
  L-glutamate 5-semialdehyde + phosphate + NADP(+) = L-glutamyl 5-phosphate + NADPH + H(+) [RHEA:19541]
  Location: Cytoplasm
  Evidence for the pathway: by sequence model
